Automatic matches of the figure's words to Homo sapiens gene names (unchecked): PIN4, IGF1, PIN1

Caption: Variation the insulin/insulin-like (IIS) pathway, including cross talk with target of rapamycin (TOR) signaling, is a possible explanation for the different life history syndromes of high and low pollen-hoarding strain bees. a: In general, insulin-like peptides (insulin/IGF-1) bind to the insulin receptor (InR). The resulting signal is transmitted via components of second messenger pathways, and effects on fat body synthesis of yolk peptides/protein (vitellogenin), ovarian maturation state, organismal growth, development, and behavior emerge via pleiotropic cascades that involve systemic hormones (e.g. juvenile hormone, JH). Note that the feedback relationship() between vitellogenin and JH (blue asterisks) in honey bees is uncommon in insects,() and may emerge via vitellogenin-mediated regulation of IIS() Signal transmission can be conditional on nutrients (amino acids) and/or energy status, through cross talk with the nutrient sensing TOR pathway. b: Explicitly, the genomic regions associated with the pollen-hoarding behavioral and physiological syndrome (QTL Pln1–4) are characterized by a density of IIS/TOR pathway components that is much higher than expected by chance alone (see Hunt et al.). Abbreviations: PI, phosphoinositol; PIP, phosphoinositol phosphate; IRS, insulin receptor substrate; PI3K, phosphoinositide-3 kinase (class I or II); PIP5K, 1-phosphatydylinositol-4-phosphate 5-kinase; PIG-P, phosphatidyl-inositolglycan-peptide; PDK1, 3-phosphoinositide-dependent kinase 1; PKB, protein kinase B; HR46, honeybee ortholog of Dmel/HR46; PTEN, phosphatidylinositol-3,4,5-trisphosphate 3-phosphatase.
Paper: The making of a social insect: developmental architectures of social design. Robert E. Page, et al. Bioessays. ;29(4):334-343. PMC2398704, Figure 3
Pathway figure: High and low pollen-hoarding strain bees
